Organism: Homo sapiens

Regulation collected from pathway and interaction resources:
Binding partners, no direction known: APP [HINT, InnateDB; PMID 21244100, 21832049]; NMI [HuRI, IntAct; PMID 21516116, 25416956]

Intercellular roles and location: intracellular, ligand, secreted

Target: SCEL
Identifier: O95171
Protein name: Sciellin